Pathway figure: Schematic view of the CoMetGeNe model linking metabolic reactions and their encoding genes
Paper: CoMetGeNe: mining conserved neighborhood patterns in metabolic and genomic contexts. Alexandra Zaharia, et al. BMC Bioinformatics. 2019;20:19. PMC6327494, F1

Caption: Schematic view of the CoMetGeNe model linking metabolic reactions and their encoding genes. a The undirected graph G′ represents the gene order of a given species. The reactions that gene products catalyze are indicated above each gene. b The directed graph D represents a metabolic pathway of the same species as in a. c The correspondence between reactions in D and genes in G′. d G is an undirected graph with the same vertex set as D built using the correspondence between reactions and genes. G represents gene neighborhood with respect to the reactions that the gene products catalyze. e L(D) is the line graph of D. By definition of the line graph, vertices of L(D) are arcs in D. Strongly connected components (SCCs) of L(D) are shaded in gray and assigned a label Si. f C is the condensation graph of L(D), obtained by replacing every SCC of L(D) with a single vertex
